Organism: Homo sapiens
EC: 2.4.2.42
Specific function: Glycosyltransferase which elongates the O-linked glucose attached to EGF-like repeats in the extracellular domain of Notch proteins by catalyzing the addition of xylose.

## Reactions
UDP-D-Xylose + beta-D-glucosyl-R = Uridine 5'-diphosphate + alpha-D-xylose-(1->3)-beta-D-glucosyl-R (experimental data)

## Associated metabolites
UDP-D-Xylose; Uridine 5'-diphosphate

## Pathways
Other types of O-glycan biosynthesis (map00514)

## Gene Ontology
Biological process: O-glycan processing
Cellular component: integral to membrane
Molecular function: UDP-xylosyltransferase activity

Protein: Glucoside xylosyltransferase 2 (gene GXYLT2, UniProt A0PJZ3, HMDBP11772, locus 3p13); also called Glycosyltransferase 8 domain-containing protein 4